Organism: Homo sapiens

Ligands in cell-cell communication lists:
- Choline: listed by MEBOCOST; metabolite transporter

Receptor: SLC44A3
Protein name: Choline transporter-like protein 3